Barium
Mesocricetus auratus, Comparative Toxicogenomics Database, MeSH D001464

Interactions in context:
- CACNA1D protein results in increased transport of Barium (PMID 11435619)
- Calcium inhibits the reaction [CACNA1D protein results in increased transport of Barium] (PMID 11435619)
- Enkephalin, Ala(2)-MePhe(4)-Gly(5)- promotes the reaction [CACNA1D protein results in increased transport of Barium] (PMID 11435619)
- Isradipine inhibits the reaction [CACNA1D protein results in increased transport of Barium] (PMID 11435619)
